One subsystem of Published model iJS747, a genome-scale metabolic model of Geobacter sulfurreducens PCA: 1 reaction and 2 genes.
The model file names no subsystems; reactions are grouped by the subsystem or pathway that their identifiers have in BiGG, VMH, KEGG or MetaCyc, so a group may be only a fragment of its pathway.

1. Hydrolase Class ( RXN R02973), EC 3.5.1.92
   h2o + ptth → cysam + pnto-R  (cytoplasm)
   Genes: GSU2290 or GSU0448

Genes: GSU2290, GSU0448

Subsystem: CoA Catabolism